testosterone 17-phenylpropionate
Rattus norvegicus, Comparative Toxicogenomics Database, MeSH C035458

Effects on cell and tissue processes:
- [Testosterone results in increased abundance of [Testosterone Propionate co-treated with testosterone 17-phenylpropionate co-treated with testosterone isocaproate co-treated with testosterone decanoate]] which results in increased leukocyte migration involved in inflammatory response, in Myocardium (PMID 26199281)
